# 2-trans-Dodecenoyl-CoA
KEGG compound C03221
Also called: (2E)-Dodec-2-enoyl-CoA; (2E)-Dodecenoyl-CoA

[Properties]
- Formula: C33H56N7O17P3S
- Exact mass: 947.2666
- Mol weight: 947.82

[Reactions]
- Lauroyl-CoA + NADP+ <=> 2-trans-Dodecenoyl-CoA + NADPH + H+ (R03856, EC 1.3.1.38, 1.3.1.8)
- Lauroyl-CoA + FAD <=> 2-trans-Dodecenoyl-CoA + FADH2 (R03857, EC 1.3.3.6, 1.3.8.7)
- 3-cis-Dodecenoyl-CoA <=> 2-trans-Dodecenoyl-CoA (R04100, EC 5.3.3.8)
- (S)-3-Hydroxydodecanoyl-CoA <=> 2-trans-Dodecenoyl-CoA + H2O (R04170, EC 4.2.1.17, 4.2.1.74)

[Pathways]
- Fatty acid elongation (map00062)
- Fatty acid degradation (map00071)
- Metabolic pathways (map01100)
- Fatty acid metabolism (map01212)

[Modules]
- Fatty acid elongation in mitochondria (M00085)
- beta-Oxidation (M00087)

[Classification]
- Lipids > FA  Fatty acyls > FA07 Fatty esters > FA0705 Fatty acyl CoAs

[Cross-references]
- PubChem: 6094
- ChEBI: 15471
- LIPIDMAPS: LMFA07050176 LMFA07050378
- PDB-CCD: 8Z2[PDBj]
- J-GLOBAL: J2.741.386B
